Equation: sulfate + ADP + H(+) = adenosine 5'-phosphosulfate + phosphate
Left side:
- sulfate: CHEBI:16189; formula O4S, charge -2; SMILES O=S(=O)([O-])[O-]
- ADP [ADP(3−)]: CHEBI:456216; formula C10H12N5O10P2, charge -3; SMILES Nc1ncnc2c1ncn2[C@@H]1O[C@H](COP(=O)([O-])OP(=O)([O-])[O-])[C@@H](O)[C@H]1O
- H(+) [hydron]: CHEBI:15378; formula H, charge 1; SMILES [H+]
Right side:
- adenosine 5'-phosphosulfate [5'-adenylyl sulfate(2−)]: CHEBI:58243; formula C10H12N5O10PS, charge -2; SMILES Nc1ncnc2c1ncn2[C@@H]1O[C@H](COP(=O)([O-])OS(=O)(=O)[O-])[C@@H](O)[C@H]1O
- phosphate [hydrogenphosphate]: CHEBI:43474; formula HO4P, charge -2; SMILES O=P([O-])([O-])O
Reaction SMILES (left to right): O=S(=O)([O-])[O-].NC1=NC=NC2=C1N=CN2[C@@H]1O[C@H](COP(=O)([O-])OP(=O)([O-])[O-])[C@@H](O)[C@H]1O.[H+]>>NC1=NC=NC2=C1N=CN2[C@@H]1O[C@H](COP(=O)([O-])OS(=O)(=O)[O-])[C@@H](O)[C@H]1O.O=P([O-])([O-])O
Status: approved, chemically balanced.

Enzymes curated in Swiss-Prot (4 proteins, 3 organisms):
- Arabidopsis thaliana (Mouse-ear cress): HINT4 (Q84VV6; experimental; PMID:19896942)
- Saccharomyces cerevisiae (strain ATCC 204508 / S288c) (Baker's yeast): APA1 (P16550; experimental; PMID:2174863, PMID:2556364); APA2 (P22108; experimental; PMID:2174863)
- Kluyveromyces lactis (strain ATCC 8585 / CBS 2359 / DSM 70799 / NBRC 1267 / NRRL Y-1140 / WM37) (Yeast) (Candida sphaerica): APA2 (P49348; by similarity)

Literature: PMID:19896942, PMID:5964041

Enzyme classification: EC 2.7.7.5, sulfate adenylyltransferase (ADP)
Gene Ontology function: GO:0004780 sulfate adenylyltransferase (ADP) activity
Cross-references: MetaCyc SULFATE-ADENYLYLTRANSFERASE-ADP-RXN; KEGG R00530
Rhea entry RHEA:16529.
